Organism: Mus musculus

Receptors in cell-cell communication lists:
1. Ifnar1 (Interferon alpha/beta receptor 1): listed by Yuzwa 2016
2. Ifnar2 (Interferon alpha/beta receptor 2): listed by Yuzwa 2016

Ligand: IFNW1